Compound: [Sulfatase]-L-serine
KEGG compound C22227

## Properties
- Formula: C3H6N2O2R2

## Reactions
- [Sulfatase]-L-serine + S-Adenosyl-L-methionine <=> [Sulfatase]-3-oxo-L-alanine + 5'-Deoxyadenosine + L-Methionine (R12569, EC 1.1.98.7)

## Comment
- Generic compound in reaction hierarchy
- R = sulfatase

## Cross-references
- PubChem: 405226418
